recombining binding protein suppressor of hairless
KEGG ortholog K06053
Symbol: RBPSUH, RBPJK

[Pathways]
  Notch signaling pathway (map04330)
  Th1 and Th2 cell differentiation (map04658)
  Spinocerebellar ataxia (map05017)
  Human papillomavirus infection (map05165)
  Epstein-Barr virus infection (map05169)
  Viral carcinogenesis (map05203)

[Diseases]
  Adams-Oliver syndrome (H01413)

[Functional classification]
  KEGG Orthology (KO) > Brite Hierarchies > Protein families: genetic information processing > Transcription factors
  Transcription factors > Eukaryotic type > Other transcription factors > Others

[Genes in model organisms]
  Homo sapiens (human): RBPJL, RBPJ
  Mus musculus (house mouse): Rbpj, Rbpjl
  Drosophila melanogaster (fruit fly): Su(H)
  Caenorhabditis elegans (nematode): lag-1
  Rattus norvegicus (rat): Rbpjl2, Rbpjl, Rbpj
  Danio rerio (zebrafish): rbpja, rbpjl, rbpjb

[References]
  Amakawa R et al. Human Jk recombination signal binding protein gene (IGKJRB): comparison with its mouse homologue. Genomics 17:306-15 (1993) PMID:8406481
